Data on one enzyme class from the literature (BRENDA) (part 11 of 23)
Reaction: hydrolysis of terminal non-reducing N-acetyl-D-hexosamine residues in N-acetyl-beta-D-hexosaminides

Inhibitors (-) (continued):
- Zn2+ (minor isozyme: 8% of activity remains with 5 mM, major isozyme: 40% of activity remains with 2 mM); Dictyostelium discoideum [Dimond 1974]
- Zn2+ (with 0.03 mM 88.6% of activity remains); Bombyx mori [Koga 1986]
- Zn2+ about 85% residual activity at 1 mM; Nilaparvata lugens [Zhang 2017]
- ZnSO4 (1 mM, 77% inhibition); Trichoderma harzianum [Lisboa De Marco 2004]

Ki:
- 0.00000069 mM for N-((3S,4R,5S)-1-(7-(bis(4-methoxybenzyl)amino)heptyl)-4,5-dihydroxy-5-(hydroxymethyl)piperidin-3-yl)acetamide (pH 4.25, 30°C, isozyme Hex B); Homo sapiens [Ho 2010]
- 0.0000012 mM for N-((3S,4R,5S)-4,5-dihydroxy-5-(hydroxymethyl)-1-(7-(4-methoxybenzylamino)heptyl)piperidin-3-yl)acetamide (pH 4.25, 30°C, isozyme Hex B); Homo sapiens [Ho 2010]
- 0.0000021 mM for N-[1(7-amino-heptyl)]-2-acetamido-1,2,5-trideoxy-1,5-imino-D-glucitol (pH 4.25, 30°C, isozyme Hex B); Homo sapiens [Ho 2010]
- 0.0000267 mM for N-(7-((3S,4R,5S)-5-acetamido-3,4-dihydroxy-3-(hydroxymethyl)piperidin-1-yl)heptyl)-5-(2-oxohexahydro-1H-thieno[3,4-d]imidazol-4-yl)pentanamide (pH 4.25, 30°C, isozyme Hex B); Homo sapiens [Ho 2010]
- 0.000036 mM for O-(2-acetamido-2-deoxy-D-glucopyranosylidene) amino-N-phenylcarbamate; Homo sapiens [Macauley 2005]
- 0.000036 mM for O-(2-acetamido-2-deoxy-D-glucopyranosylidene)amino N-phenylcarbamate; Homo sapiens [Stubbs 2006]
- 0.00005 mM for (3S,4R,5R,6R,7S),N-(3,5,6-trihydroxy-7-hydroxymethyl-azepan-4-yl)-acetamide; Canavalia sp. [Li 2009]
- 0.000058 mM for 2-trimethylammonium-2-deoxy-beta-D-glucopyranosyl-(1,4)-2-acetamino-2-deoxy-beta-D-glucopyranosyl-(1,4)-2-acetamino-2-deoxy-beta-D-glucopyranosyl-(1,4)-2-acetamino-2-deoxy-beta-D-glucopyranosyl-(1,4)-2-acetamino-2-deoxy-D-glucopyranose (pH 4.0, 25°C); Ostrinia furnacalis [Yang 2011]
- 0.000065 mM for 2-deoxy-2-(trimethylammonio)-beta-D-glucopyranosyl-(1->4)-2-(acetylamino)-2-deoxy-beta-D-glucopyranosyl-(1->4)-2-(acetylamino)-2-deoxy-beta-D-glucopyranosyl-(1->4)-2-(acetylamino)-2-deoxy-D-glucopyranose (pH 4.0, 25°C); Ostrinia furnacalis [Yang 2011]
- 0.000066 mM for p-methoxyphenyl 2-trimethylammonium-2-deoxy-beta-D-glucopyranosyl-(1,4)-2-acetamino-2-deoxy-beta-D-glucopyranosyl-(1,4)-2-acetamino-2-deoxy-beta-D-glucopyranosyl-(1,4)-2-acetamino-2-deoxy-beta-D-glucopyranosyl-(1,4)-2-acetamino-2-deoxy-beta-D-glucopyranoside (pH 4.0, 25°C); Ostrinia furnacalis [Yang 2011]
- 0.00007 mM for 1,2-dideoxy-2'-methyl-alpha-D-glucopyranoso-[2,1-d]-DELTA2'-thiazoline; Homo sapiens [Macauley 2005]
- 0.00007 mM for p-methoxyphenyl 2-trimethylammonium-2-deoxy-beta-D-glucopyranosyl-(1,4)-2-acetamino-2-deoxy-beta-D-glucopyranosyl-(1,4)-2-acetamino-2-deoxy-beta-D-glucopyranosyl-(1,4)-2-acetamino-2-deoxy-beta-D-glucopyranoside (pH 4.0, 25°C); Ostrinia furnacalis [Yang 2011]
- 0.000073 mM for p-methoxyphenyl 2-trimethylammonium-2-deoxy-beta-D-glucopyranosyl-(1,4)-2-acetamino-2-deoxy-beta-D-glucopyranosyl-(1,4)-2-acetamino-2-deoxy-beta-D-glucopyranoside (pH 4.0, 25°C); Ostrinia furnacalis [Yang 2011]
- 0.000077 mM for 2-trimethylammonium-2-deoxy-beta-D-glucopyranosyl-(1,4)-2-acetamino-2-deoxy-beta-D-glucopyranosyl-(1,4)-2-acetamino-2-deoxy-D-glucopyranose (pH 4.0, 25°C); Ostrinia furnacalis [Yang 2011]
- 0.000095 mM for 2-acetamido-1,2,4-trideoxy-1,4-imino-L-arabinitol; Bos taurus [Rountree 2009]
- 0.00022 mM for 2-acetamido-1,2-dideoxynojirimycin; Spodoptera frugiperda [Tomiya 2006]
- 0.00028 mM for N-benzyl-2-acetamido-1,2,4-trideoxy-1,4-imino-L-arabinitol; Bos taurus [Rountree 2009]
- 0.0004 mM for (3S,4R,5R,6R,7S),N-(3,5,6-trihydroxy-7-hydroxymethyl-azepan-4-yl)-acetamide; Bos taurus [Li 2009]
- 0.0004 mM for N-[(3S,4R,5R,6S)-4,5,6-trihydroxyazepan-3-yl]acetamide; Canavalia sp. [Li 2009]
- 0.00042 mM for Gal-NAG-thiazoline (wild type enzyme, at pH 7.4 and 37°C); Homo sapiens [Alteen 2016]
- 0.0005 mM for (3R,4S,5R,6R,7R),N-(3,5,6-trihydroxy-7-hydroxymethyl-azepan-4-yl)-acetamide; Canavalia sp. [Li 2009]
- 0.00054 mM for 2-acetamido-1,2,5-trideoxy-1,5-imino-D-glucitol (pH 4.25, 30°C, isozyme Hex B); Homo sapiens [Ho 2010]
- 0.0006 mM for (3R,4S,5R,6R,7R),N-(3,5,6-trihydroxy-7-hydroxymethyl-azepan-4-yl)-acetamide; Bos taurus [Li 2009]
- 0.0007 mM for N-[(3S,4R,5R,6S)-4,5,6-trihydroxyazepan-3-yl]acetamide; Bos taurus [Li 2009]
- 0.0008 mM for 2,2'-(iminodiethane-2,1-diyl)bis(1H-benzo[de]isoquinoline-1,3(2H)-dione); Homo sapiens [Tropak 2007b]
- 0.00086 mM for p-methoxyphenyl 2-trimethylammonium-2-deoxy-beta-D-glucopyranosyl-(1,4)-2-acetamino-2-deoxy-beta-D-glucopyranoside (pH 4.0, 25°C); Ostrinia furnacalis [Yang 2011]
- 0.00091 mM for 2-[2-[6-[(2-acetamido-beta-D-glucopyranosyl)thio]hexylamino]ethyl]-1H-benzo[de]isoquinoline-1,3(2H)-dione (at pH 4.0 and 30°C); Homo sapiens [Shen 2018]
- 0.001 mM for 2-deoxy-2-(trimethylammonio)-beta-D-glucopyranosyl-(1->4)-2-(acetylamino)-2-deoxy-beta-D-glucopyranosyl-(1->4)-2-(acetylamino)-2-deoxy-beta-D-glucopyranosyl-(1->4)-2-(acetylamino)-2-deoxy-D-glucopyranose (pH 4.0, 25°C); Streptomyces plicatus [Yang 2011]
- 0.0011 mM for 2-trimethylammonium-2-deoxy-beta-D-glucopyranosyl-(1,4)-2-acetamino-2-deoxy-beta-D-glucopyranosyl-(1,4)-2-acetamino-2-deoxy-beta-D-glucopyranosyl-(1,4)-2-acetamino-2-deoxy-beta-D-glucopyranosyl-(1,4)-2-acetamino-2-deoxy-D-glucopyranose (pH 4.0, 25°C); Streptomyces plicatus [Yang 2011]
- 0.0011 mM for 2-trimethylammonium-2-deoxy-beta-D-glucopyranosyl-(1,4)-2-acetamino-2-deoxy-beta-D-glucopyranosyl-(1,4)-2-acetamino-2-deoxy-D-glucopyranose (pH 4.0, 25°C); Streptomyces plicatus [Yang 2011]
- 0.0011 mM for p-methoxyphenyl 2-trimethylammonium-2-deoxy-beta-D-glucopyranosyl-(1,4)-2-acetamino-2-deoxy-beta-D-glucopyranosyl-(1,4)-2-acetamino-2-deoxy-beta-D-glucopyranosyl-(1,4)-2-acetamino-2-deoxy-beta-D-glucopyranosyl-(1,4)-2-acetamino-2-deoxy-beta-D-glucopyranoside (pH 4.0, 25°C); Streptomyces plicatus [Yang 2011]
- 0.0012 mM for O-(2-deoxy-2-propamido-D-glucopyranosylidene)amino N-phenylcarbamate (33fold increase in the KI value for beta-hexosaminidase as compared to the parent O-(2-acetamido-2-deoxy-D-glucopyranosylidene)amino N-phenylcarbamate); Homo sapiens [Stubbs 2006]
- 0.0012 mM for p-methoxyphenyl 2-trimethylammonium-2-deoxy-beta-D-glucopyranosyl-(1,4)-2-acetamino-2-deoxy-beta-D-glucopyranosyl-(1,4)-2-acetamino-2-deoxy-beta-D-glucopyranosyl-(1,4)-2-acetamino-2-deoxy-beta-D-glucopyranoside (pH 4.0, 25°C); Streptomyces plicatus [Yang 2011]
- 0.0013 mM for p-methoxyphenyl 2-trimethylammonium-2-deoxy-beta-D-glucopyranosyl-(1,4)-2-acetamino-2-deoxy-beta-D-glucopyranosyl-(1,4)-2-acetamino-2-deoxy-beta-D-glucopyranoside (pH 4.0, 25°C); Streptomyces plicatus [Yang 2011]
- 0.0017 mM for N-[1(7-azido-heptyl)]-2-acetamido-1,2,5-trideoxy-1,5-imino-D-glucitol (pH 4.25, 30°C, isozyme Hex B); Homo sapiens [Ho 2010]
- 0.0021 mM for (Z)-2-(((E)-benzylidene)hydrazono)-3-(2-phenoxyethyl)thiazolidin-4-one (at pH 6.5 and 30°C); Ostrinia furnacalis [Yang 2018]
- 0.003 mM for (3S,4R,5R,6R,7R),N-(3,5,6-trihydroxy-7-hydroxymethyl-azepan-4-yl)-acetamide; Canavalia sp. [Li 2009]
- 0.0037 mM for (Z)-2-(((E)-benzylidene)hydrazono)-3-((benzyloxy)methyl)thiazolidin-4-one (at pH 6.5 and 30°C); Ostrinia furnacalis [Yang 2018]
- 0.0037 mM for N-benzyl-2-acetamido-1,2,4-trideoxy-1,4-imino-L-arabinitol; Homo sapiens [Rountree 2009]
- 0.0041 mM for (Z)-3-((benzyloxy)methyl)-2-(((E)-4-(dimethylamino)benzylidene)hydrazono)thiazolidin-4-one (at pH 6.5 and 30°C); Ostrinia furnacalis [Yang 2018]
- 0.00515 mM for (2R,3R,4R,5S)-1-butyl-2-(hydroxymethyl)piperidine-3,4,5-triol (pH 4.0, 60°C); Saccharolobus solfataricus [Ferrara 2014]
- 0.0057 mM for p-methoxyphenyl 2-trimethylammonium-2-deoxy-beta-D-glucopyranosyl-(1,4)-2-acetamino-2-deoxy-beta-D-glucopyranoside (pH 4.0, 25°C); Streptomyces plicatus [Yang 2011]
- 0.0061 mM for (1E)-2-nitro-1H-indene-1,3(2H)-dione oxime; Homo sapiens [Tropak 2007b]
- 0.0061 mM for N-acetylglucosamine thiazoline; Homo sapiens [Tropak 2007b]
- 0.0062 mM for N-[(1S,2R,5R,6R)-2-amino-5,6-dihydroxy-4-(hydroxymethyl)-cyclohex-3-en-1-yl]acetamide hydrochloride (substrate concentration 0.5 mM, two enzyme concentrations of 0.0406 and 0.012 micrograms per microliter); Homo sapiens [Scaffidi 2007]
- 0.0064 mM for (Z)-3-((benzyloxy)methyl)-2-(((E)-naphthalen-2-ylmethylene)hydrazono)thiazolidin-4-one (at pH 6.5 and 30°C); Ostrinia furnacalis [Yang 2018]
- 0.0071 mM for (Z)-2-(((E)-naphthalen-1-ylmethylene)hydrazono)-3-(2-phenoxyethyl) thiazolidin-4-one (at pH 6.5 and 30°C); Ostrinia furnacalis [Yang 2018]
- 0.0082 mM for (Z)-3-((benzyloxy)methyl)-2-(((E)-(4-bromo naphthalen-1-yl)methylene)hydrazono) thiazolidin-4-one (at pH 6.5 and 30°C); Ostrinia furnacalis [Yang 2018]
- 0.0089 mM for N-(3R,4S,5R,6R,7S)-(3,5,6-trihydroxy-7-hydroxymethyl-azepan-4-yl)-acetamide; Canavalia sp. [Li 2009]
- 0.0095 mM for 2-acetamido-1,2-dideoxy-1,5-imino-D-glucitol; Homo sapiens [Rountree 2009]
- 0.0102 mM for (Z)-3-((benzyloxy)methyl)-2-(((E)-naphthalen-1-ylmethylene)hydrazono) thiazolidin-4-one (at pH 6.5 and 30°C); Ostrinia furnacalis [Yang 2018]
- 0.013 mM for pyrimethamine; Homo sapiens [Tropak 2007b]
- 0.015 mM for 2-acetamido-1,2,4-trideoxy-1,4-imino-L-arabinitol; Homo sapiens [Rountree 2009]
- 0.0169 mM for N-benzyl-2-acetamido-1,2,4-trideoxy-1,4-imino-D-arabinitol; Bos taurus [Rountree 2009]
- 0.02 mM for (3aR,5R,6S,7R,7aR)-5-(hydroxymethyl)-2-methyl-5,6,7,7a-tetrahydro-3aH-pyrano[3,2-d][1,3]thiazole-6,7-diol; Streptomyces plicatus [Amorelli 2008]
- 0.02 mM for O-(2-deoxy-2-isobutamido-D-glucopyranosylidene)amino N-phenylcarbamate; Homo sapiens [Stubbs 2006]
- 0.026 mM for (3S,4R,5R,6R,7R),N-(3,5,6-trihydroxy-7-hydroxymethyl-azepan-4-yl)-acetamide; Bos taurus [Li 2009]
- 0.026 mM for N-[(1S,2R,5R,6R)-2-amino-5,6-dihydroxy-4-(hydroxymethyl)-cyclohex-3-en-1-yl]acetamide hydrochloride (substrate concentration 0.5 mM, two enzyme concentrations of 0.04 and 0.012 micrograms per microliter); Bacteroides thetaiotaomicron [Scaffidi 2007]
- 0.026 mM for O-(2-deoxy-2-butamido-D-glucopyranosylidene)amino N-phenylcarbamate; Homo sapiens [Stubbs 2006]
- 0.03 mM for (3S,4R,5R,6R,7R),N-(4,5,6-trihydroxy-7-hydroxymethyl-azepan-3-yl)-acetamide; Canavalia sp. [Li 2009]
- 0.03042 mM for 2-[3-[2-[(2-acetamido-beta-D-glucopyranosyl)thio]ethylamino]propyl]-1H-benzo[de]isoquinoline-1,3(2H)-dione (at pH 4.0 and 30°C); Homo sapiens [Shen 2018]
- 0.032 mM for 1,2-dideoxy-2'-ethyl-alpha-D-glucopyranoso-[2,1-d]-DELTA2'-thiazoline; Homo sapiens [Macauley 2005]
- 0.1 mM for (3aR,5R,6R,7R,7aR)-5-(hydroxymethyl)-2-methyl-5,6,7,7a-tetrahydro-3aH-pyrano[3,2-d][1,3]thiazole-6,7-diol; Streptomyces plicatus [Amorelli 2008]
- 0.104 mM for 2-acetamido-1,2,4-trideoxy-1,4-imino-D-arabinitol; Bos taurus [Rountree 2009]
- 0.18 mM for N-benzyl-2-acetamido-1,2,4-trideoxy-1,4-imino-D-arabinitol; Homo sapiens [Rountree 2009]
- 0.2 mM for (3aR,5R,6S,7R,7aR)-5-(hydroxymethyl)-2,3a-dimethyl-5,6,7,7a-tetrahydro-3aH-pyrano[3,2-d][1,3]thiazole-6,7-diol; Streptomyces plicatus [Amorelli 2008]
- 0.21 mM for N-acetyl-D-galactosamine (in presence of 200 mM heptakis-(2,6-di-O-methyl)-beta-cyclodextrin); Trichoderma harzianum [Nieder 2004]
- 0.22 mM for O-(2-deoxy-2-valeramido-D-glucopyranosylidene)amino N-phenylcarbamate; Homo sapiens [Stubbs 2006]
- 0.34 mM for 1,2-dideoxy-2'-propyl-alpha-D-glucopyranoso-[2,1-d]-DELTA2'-thiazoline; Homo sapiens [Macauley 2005]
- 0.72 mM for 1,2-dideoxy-2'-isopropyl-alpha-D-glucopyranoso-[2,1-d]-DELTA2'-thiazoline; Homo sapiens [Macauley 2005]
- 1.17 mM for N-acetyl-beta-D-galactosamine; Trichinella spiralis [Bruce 2006]
- 1.19 mM for N-acetyl-D-galactosamine; Trichoderma harzianum [Nieder 2004]
- 1.2 mM for GlcNAc; Homo sapiens [Macauley 2005]
- 1.6 mM for (3aR,5R,6S,7R,7aR)-3a-(aminomethyl)-5-(hydroxymethyl)-2-methyl-5,6,7,7a-tetrahydro-3aH-pyrano[3,2-d][1,3]thiazole-6,7-diol; Streptomyces plicatus [Amorelli 2008]
- 11 mM for 1,2-dideoxy-2'-pentyl-alpha-D-glucopyranoso-[2,1-d]-DELTA2'-thiazoline; Homo sapiens [Macauley 2005]
- 15.75 mM for N-acetyl-beta-D-glucosamine; Trichinella spiralis [Bruce 2006]
- 2 mM for (5R,6R,7R)-5-(hydroxymethyl)-2-methyl-6,7-dihydro-5H-pyrano[3,2-d][1,3]thiazole-6,7-diol; Streptomyces plicatus [Amorelli 2008]
- 2 mM for N-acetyl-D-glucosamine; Spodoptera frugiperda [Tomiya 2006]
- 21 mM for 4-nitrophenyl 2-acetamido-2-deoxy-beta-D-galactopyranoside (pH 3.0, 20°C); Penicillium oxalicum [Ryslava 2011]
- 3.2 mM for N-acetyl-beta-D-galactosamine; Rhinella arenarum [Martinez 2000]
- 4 mM for 1,2-dideoxy-2'-isobutyl-alpha-D-glucopyranoso-[2,1-d]-DELTA2'-thiazoline; Homo sapiens [Macauley 2005]
- 4 mM for 4-nitrophenyl 2-acetamido-2-deoxy-beta-D-glucopyranoside (pH 3.0, 20°C); Penicillium oxalicum [Ryslava 2011]
- 4.6 mM for 1,2-dideoxy-2'-butyl-alpha-D-glucopyranoso-[2,1-d]-DELTA2'-thiazoline; Homo sapiens [Macauley 2005]
- 9 mM for conduritol beta-epoxide (pH 4.0, 60°C); Saccharolobus solfataricus [Ferrara 2014]
- for O-(2-deoxy-2-hexamido-D-glucopyranosylidene)amino N-phenylcarbamate (above 900 microM); Homo sapiens [Stubbs 2006]
- for O-(2-deoxy-2-isovaleramido-D-glucopyranosylidene)amino N-phenylcarbamate (above 1200 microM); Homo sapiens [Stubbs 2006]

IC50:
- half-maximal inhibition by dioxane at 0.68%, inhibition kinetics; Scylla serrata [Xie 2009a]
- 0.0002 mM for 2,2'-(iminodiethane-2,1-diyl)bis(1H-benzo[de]isoquinoline-1,3(2H)-dione); Homo sapiens [Tropak 2007a]
- 0.0005 mM for PUGNAc (isoform Am2301, at 5.0 pH and 37°C); Akkermansia muciniphila [Wang 2018]
- 0.0005 mM for PUGNAc (isoform Am2446, at 6.5 pH and 37°C); Akkermansia muciniphila [Wang 2018]
- 0.0018 mM for (1Z)-2-nitro-1H-indene-1,3(2H)-dione oxime; Homo sapiens [Tropak 2007a]
- 0.0031 mM for pyrimethamine (wild type enzyme isoform Hex A from placenta, at pH 7.0 and 37°C); Homo sapiens [Tropak 2015]
- 0.0045 mM for pyrimethamine (wild type enzyme isoform Hex B from placenta, at pH 7.0 and 37°C); Homo sapiens [Tropak 2015]
- 0.00515 mM for N-butyldeoxynojirimycin (pH 7.0, 45°C); Saccharolobus solfataricus [Ferrara 2014]
- 0.0058 mM for 2-(4-chlorobenzyl)-5-methyl-2,6-dihydro-1H-pyrrolo[3,4-d]pyridazin-1-one; Homo sapiens [Tropak 2007a]
- 0.0065 mM for 3,5-bis(4-fluorophenyl)-1-phenyl-4,5-dihydro-1H-pyrazole; Homo sapiens [Tropak 2007a]
- 0.008 mM for pyrimethamine; Homo sapiens [Tropak 2007b]
- 0.0085 mM for pyrimethamine (mutant enzyme G269S of isoform Hex A from fibroblasts, at pH 4.5 and 37°C); Homo sapiens [Tropak 2015]
- 0.0089 mM for pyrimethamine (wild type enzyme isoform Hex A from placenta, at pH 4.5 and 37°C); Homo sapiens [Tropak 2015]
- 0.0091 mM for pyrimethamine (wild type enzyme isoform Hex B from placenta, at pH 4.5 and 37°C); Homo sapiens [Tropak 2015]
- 0.0096 mM for 1,2,3-tris-[1-(2-acetamido-2-deoxy-beta-D-galactopyranosyl-(1->4)-(2-acetamido-2-deoxy-beta-D-glucopyranosyl)-1H-1,2,3-triazol-4-yl)-2-ethyloxy]benzene (recombinant enzyme, at pH 5.0 and 25°C); Aspergillus versicolor [Bojarova 2019]
- 0.012 mM for 1-[2-(1H-benzimidazol-2-yl)phenyl]-3-[4-(benzyloxy)phenyl]urea; Homo sapiens [Tropak 2007a]
- 0.014 mM for pyrimethamine (wild type enzyme isoform Hex A from fibroblasts, at pH 4.5 and 37°C); Homo sapiens [Tropak 2015]
- 0.02 mM for N-(3,5-dichlorophenyl)-2-[[4-(3,4-dimethylthieno[2,3-b]thien-2-yl)pyrimidin-2-yl]thio]acetamide; Homo sapiens [Tropak 2007a]
- 0.024 mM for 4,5-dihydronaphtho[1,2-b]thiophene-2-carbohydrazide; Homo sapiens [Tropak 2007a]
- 0.025 mM for 2-amino-6-(methoxymethyl)pyrimidin-4-ol; Homo sapiens [Tropak 2007b]
- 0.029 mM for S-(thiophen-3-ylmethyl) (2,2'-bithiophen-5-ylcarbonyl)thiocarbamate; Homo sapiens [Tropak 2007a]
- 0.03 mM for 4-hydroxy-3-(methylthio)-N'-[(1E)-2-thienylmethylene]-4,5,6,7-tetrahydro-2-benzothiophene-1-carbohydrazide; Homo sapiens [Tropak 2007a]
- 0.031 mM for 2-(2-hydroxypropyl)-1H-benzo[de]isoquinoline-1,3(2H)-dione; Homo sapiens [Tropak 2007a]
- 0.034 mM for 1,1'-(1,3-dioxo-2-phenylpropane-1,3-diyl)bis(2,3-dihydro-1H-indole); Homo sapiens [Tropak 2007a]
- 0.035 mM for 3-methoxy-1-(3,4,5-trimethoxyphenyl)-9,10-dihydrophenanthrene-2-carbonitrile; Homo sapiens [Tropak 2007a]
- 0.039 mM for ethyl 3-(N-[[(4-chlorophenyl)amino]carbonyl]-S-methylsulfinimidoyl)-6,7-dihydro-2-benzothiophene-1-carboxylate; Homo sapiens [Tropak 2007a]
- 0.042 mM for (2E)-3-(3,4-dihydroisoquinolin-2(1H)-yl)-2-(2-thienylcarbonyl)acrylonitrile; Homo sapiens [Tropak 2007a]
- 0.042 mM for 5-(3-nitrophenyl)-2-furaldehyde N-(3-fluorophenyl)thiosemicarbazone; Homo sapiens [Tropak 2007a]
- 0.042 mM for elinafide; Homo sapiens [Tropak 2007b]
- 0.044 mM for 2-amino-6-(methoxymethyl)pyrimidin-4-ol; Homo sapiens [Tropak 2007a]
- 0.045 mM for ethyl 5-[[3-(trifluoromethyl)phenyl]amino]pyrazolo[1,5-a]quinazoline-3-carboxylate; Homo sapiens [Tropak 2007a]
- 0.055 mM for beta-D-GalNAc-(1->4)beta-D-GlcNAc (recombinant enzyme, at pH 5.0 and 25°C); Aspergillus versicolor [Bojarova 2019]
- 0.065 mM for 1-[5-acetyl-2-[4-(ethoxycarbonyl)piperidin-1-yl]phenyl]-1-methyldiazenium; Homo sapiens [Tropak 2007a]
- 0.071 mM for 4-[4-(phenylethynyl)phenyl]-N-[4-(trifluoromethoxy)phenyl]butanamide; Homo sapiens [Tropak 2007a]
- 0.072 mM for 2-hydroxy-3-phenyl-4H-pyrimido[2,1-b][1,3]benzothiazol-4-one; Homo sapiens [Tropak 2007a]
- 0.079 mM for 5-(4-chloro-1-methyl-1H-pyrazol-3-yl)-4,5-dihydro-1,3,4-thiadiazole-2-thiol; Homo sapiens [Tropak 2007a]
- 0.093 mM for naphthalene-1,4-diyl bis(trifluoroacetate); Homo sapiens [Tropak 2007a]
- 0.108 mM for 2-(2-pyridin-2-ylethyl)-1H-benzo[de]isoquinoline-1,3(2H)-dione; Homo sapiens [Tropak 2007a]
- 0.13 mM for thioguanine; Homo sapiens [Tropak 2007b]
- 0.138 mM for 2-(tetrahydrofuran-2-ylmethyl)-1H-benzo[de]isoquinoline-1,3(2H)-dione; Homo sapiens [Tropak 2007a]
- 0.147 mM for NAG-thiazoline; Aggregatibacter actinomycetemcomitans [Manuel 2007]
- 0.153 mM for lactose (recombinant enzyme, at pH 5.0 and 25°C); Aspergillus versicolor [Bojarova 2019]
- 0.162 mM for 3-[2-(benzyloxy)-5-fluorophenyl]-5-(4-tert-butylphenyl)-1-(2,4-dichlorophenyl)-4,5-dihydro-1H-pyrazole; Homo sapiens [Tropak 2007a]
- 0.18 mM for 4-[(E)-2-phenylvinyl]benzaldehyde O-(anilinocarbonyl)oxime; Homo sapiens [Tropak 2007a]
- 0.27 mM for (3E)-1-methyl-3-([[3-(trifluoromethyl)phenyl]amino]methylene)-1H-thieno[3,2-c][1,2]thiazin-4(3H)-one 2,2-dioxide; Homo sapiens [Tropak 2007a]
- 10 mM for Hg2+ (at pH 5.0 and 40°C); Palaemon carinicauda [Sun 2018]
- 27 mM for (1E)-2-nitro-1H-indene-1,3(2H)-dione oxime; Homo sapiens [Tropak 2007b]
- 29 mM for 2-(4-chlorobenzyl)-5-methyl-2,6-dihydro-1H-pyrrolo[3,4-d]pyridazin-1-one; Homo sapiens [Tropak 2007b]
- 6 mM for 2,2'-(iminodiethane-2,1-diyl)bis(1H-benzo[de]isoquinoline-1,3(2H)-dione); Homo sapiens [Tropak 2007b]
- 9 mM for conduritol beta-epoxide (pH 7.0, 45°C); Saccharolobus solfataricus [Ferrara 2014]

KM:
- KM 0.056, new form I, after 4 months of storage at 4°C; Trigonella foenum-graecum [Bouquelet 1978]
- 0.0027 mM for 4-nitrophenyl beta-N-acetyl-D-glucosaminide (50 mM sodium phosphate buffer (pH 7.08) at 25 °C); Cellulomonas fimi [Mayer 2006]
- 0.006 mM for 4-methylumbelliferyl-beta-D-glucosaminide; Trichomonas vaginalis [Sanon 2005]
- 0.00806 mM for p-nitrophenyl-N-acetylglucosaminide (pH 6.0, 37°C); Trichoderma harzianum [Lisboa De Marco 2004]
- 0.018 mM for O-2-acetamido-2-deoxy-beta-D-glucopyranosyl-(1-4)-2-acetamido-3-O-(D-carboxyethyl)-2-deoxy-D-glucose; Bacillus sp. (in: Bacteria) [Berkeley 1973]
- 0.02 mM for 4-methylumbelliferyl beta-N-acetylglucosaminide (E314Q); Streptomyces sp. [Mark 1998]
- 0.026 mM for 4-nitrophenyl N-acetyl-beta-D-glucosamine (pH 6.0, 37°C, mutant E322Q isozyme Hex1); Paenibacillus sp. TS12 [Sumida 2009]
- 0.03 mM for (N-acetyl-beta-D-glucosamine)4 (Ex 2); Bombyx mori [Koga 1987]
- 0.03 mM for p-nitrophenyl N,N'-diacetylchitobiose (Chi-I); Salinivibrio costicola [Aunpad 2007]
- 0.0318 mM for p-nitrophenyl-N,N'-diacetylchitobiose (Chi-II); Salinivibrio costicola [Aunpad 2007]
- 0.04 mM for p-nitrophenyl-beta-2-acetamido-2-deoxy-D-galactopyranoside (form IV); Trigonella foenum-graecum [Bouquelet 1978, Bouquelet 1976]
- 0.04 mM for p-nitrophenyl-beta-2-acetamido-2-deoxy-D-glucopyranoside (form I); Trigonella foenum-graecum [Bouquelet 1978, Bouquelet 1976]
- 0.043 mM for 4-nitrophenyl N-acetyl-beta-D-glucosaminide (at pH 8.0 and 25°C); uncultured Actinomycetales bacterium [Jamek 2018]
- 0.044 mM for (N-acetyl-beta-D-glucosamine)4; Penaeus japonicus [Koga 1996]
- 0.045 mM for (N-acetyl-beta-D-glucosamine)5; Penaeus japonicus [Koga 1996]
- 0.046 mM for complex of GM2 activator protein and GM2 ganglioside (wild-type enzyme); Homo sapiens [Sharma 2003]
- 0.047 mM for (N-acetyl-beta-D-glucosamine)6; Penaeus japonicus [Koga 1996]
- 0.049 mM for 4-nitrophenyl N-acetyl-beta-D-glucosamine (pH 6.0, 37°C, mutant E322D isozyme Hex1); Paenibacillus sp. TS12 [Sumida 2009]
- 0.05 mM for (N-acetyl-beta-D-glucosamine)3 (Ex 2); Bombyx mori [Koga 1987]
- 0.05 mM for 4-methylumbelliferyl N-acetyl-beta-D-glucosamine (pH 3.0, 20°C); Penicillium oxalicum [Ryslava 2011]
- 0.0525 mM for 4-nitrophenyl N-acetyl-beta-D-galactosaminide (mutant enzyme E149A, at pH 7.4 and 37°C); Homo sapiens [Alteen 2016]
- 0.053 mM for (25R)-3beta-hydroxycholest-5-en-27-oate (4-nitrophenyl-beta-N-acetyl-D-glucosaminide); Cellulomonas fimi [Mayer 2006]
- 0.055 mM for (N-acetyl-beta-D-glucosamine)3; Penaeus japonicus [Koga 1996]
- 0.056 mM for (N-acetyl-beta-D-glucosamine)6; Bombyx mori [Koga 1986]
- 0.06 mM for (N-acetyl-beta-D-glucosamine)6 (Ex 2); Bombyx mori [Koga 1987]
- 0.064 mM for p-nitrophenyl-beta-2-acetamido-2-deoxy-D-galactopyranoside (colonic tumor, form B); Rattus norvegicus [Mian 1979]
- 0.066 mM for (25R)-3beta-hydroxycholest-5-en-27-oate (4-nitrophenyl-beta-N-acetyl-D-galactosaminide); Cellulomonas fimi [Mayer 2006]
- 0.07 mM for (N-acetyl-beta-D-glucosamine)5 (Ex 1); Bombyx mori [Koga 1987]
- 0.07 mM for 4-methylumbelliferyl N-acetyl-beta-D-glucosaminide (mutant V327G, pH 7.0, 25°C); Ostrinia furnacalis [Liu 2011]
- 0.0721 mM for 4-nitrophenyl N-acetyl-beta-D-galactosaminide (wild type enzyme, at pH 7.4 and 37°C); Homo sapiens [Alteen 2016]
- 0.073 mM for 4-nitrophenyl N-acetyl-beta-D-glucosamine (pH 6.0, 37°C, mutant D321E isozyme Hex1); Paenibacillus sp. TS12 [Sumida 2009]
- 0.08 mM for p-nitrophenyl-beta-2-acetamido-2-deoxy-D-galactopyranoside (form B, pH 4.55); Bos taurus [Verpoorte 1972]
- 0.08 mM for p-nitrophenyl-beta-2-acetamido-2-deoxy-D-glucopyranoside (form III); Trigonella foenum-graecum [Bouquelet 1976]
- 0.081 mM for p-nitrophenyl-beta-2-acetamido-2-deoxy-D-glucopyranoside; Bipolaris sorokiniana [Geimba 1998]
- 0.0846 mM for p-nitrophenyl-N-acetyl-beta-D-glucosaminide; Stachybotrys elegans [Taylor 2002]
- 0.0857 mM for 4-nitrophenyl N-acetyl-beta-D-glucosaminide (mutant W443A, pH 7.5, 37°C); Streptococcus pneumoniae [Jiang 2011]
- 0.087 mM for p-nitrophenyl-beta-2-acetamido-2-deoxy-D-glucopyranoside (form III); Trigonella foenum-graecum [Bouquelet 1978]
- 0.09 mM for (N-acetyl-beta-D-glucosamine)5; Bombyx mori [Koga 1986]
- 0.09 mM for (N-acetyl-beta-D-glucosamine)5 (Ex 2); Bombyx mori [Koga 1987]
- 0.09 mM for p-nitrophenyl-beta-2-acetamido-2-deoxy-D-galactopyranoside (form III); Trigonella foenum-graecum [Bouquelet 1978, Bouquelet 1976]
- 0.09 mM for p-nitrophenyl-beta-2-acetamido-2-deoxy-D-glucopyranoside; Vibrio furnissii [Keyhani 1996]
- 0.095 mM for 4-methylumbelliferyl N-acetyl-beta-D-glucosaminide (mutant H433A, pH 7.0, 25°C); Ostrinia furnacalis [Liu 2011]
- 0.095 mM for p-nitrophenyl-beta-2-acetamido-2-deoxy-D-galactopyranoside (colonic mucosa, form B); Rattus norvegicus [Mian 1979]
- 0.096 mM for 4-methylumbelliferyl N-acetyl-beta-D-glucosaminide (mutant E328A, pH 7.0, 25°C); Ostrinia furnacalis [Liu 2011]
- 0.1 mM for (N-acetyl-beta-D-glucosamine)6 (Ex 1); Bombyx mori [Koga 1987]
- 0.1 mM for 4-methylumbelliferyl N-acetyl-beta-D-glucosaminide (mutant W490A, pH 7.0, 25°C); Ostrinia furnacalis [Liu 2011]
- 0.102 mM for 4-nitrophenyl 2-deoxy-2-difluoroacetamido-beta-D-galactopyranoside (wild type enzyme, at pH 7.4 and 37°C); Homo sapiens [Alteen 2016]
- 0.103 mM for 4-nitrophenyl 2-deoxy-2-trifluoroacetamido-beta-D-galactopyranoside (wild type enzyme, at pH 7.4 and 37°C); Homo sapiens [Alteen 2016]
- 0.105 mM for 4-methylumbelliferyl N-acetyl-beta-D-glucosaminide (mutant E328Q, pH 7.0, 25°C); Ostrinia furnacalis [Liu 2011]
- 0.107 mM for 4-methylumbelliferyl N-acetyl-beta-D-glucosaminide (wild-type, pH 7.0, 25°C); Ostrinia furnacalis [Liu 2011]
- 0.108 mM for 4-methylumbelliferyl-2-acetamido-2-deoxy-beta-D-galactopyranoside; Homo sapiens [Verpoorte 1974]
- 0.11 mM for 4-methylumbelliferyl-2-acetamido-2-deoxy-beta-D-glucopyranoside; Bacillus sp. (in: Bacteria) [Berkeley 1973]
- 0.11 mM for 4-nitrophenyl N-acetyl-beta-D-galactosaminide (isoform Am2301, at pH 5.0 and 37°C); Akkermansia muciniphila [Wang 2018]
- 0.117 mM for (N-acetyl-beta-D-glucosamine)2; Penaeus japonicus [Koga 1996]
- 0.117 mM for 4-nitrophenyl N-acetyl-beta-D-glucosamine (pH 6.0, 37°C, wild-type isozyme Hex1); Paenibacillus sp. TS12 [Sumida 2009]
- 0.118 mM for (N-acetyl-beta-D-glucosamine)4; Bombyx mori [Koga 1986]
- 0.119 mM for 4-nitrophenyl N-acetyl-beta-D-glucosamine (pH 6.0, 37°C, wild-type isozyme Hex2); Paenibacillus sp. TS12 [Sumida 2009]
- 0.119 mM for 4-nitrophenyl N-acetyl-beta-D-glucosaminide (at pH 8.0 and 25°C); uncultured Bacteroidetes bacterium [Jamek 2018]
- 0.12 mM for complex of GM2 activator protein and GM2 ganglioside (mutant enzyme R424Q); Homo sapiens [Sharma 2003]
- 0.122 mM for (N-acetyl-beta-D-glucosamine)3; Bombyx mori [Koga 1986]
- 0.124 mM for 4-nitrophenyl N-acetyl-beta-D-galactosamine (pH 6.0, 37°C, mutant E322D isozyme Hex1); Paenibacillus sp. TS12 [Sumida 2009]
- 0.126 mM for chitobiose (mutant V327G, pH 7.0, 25°C); Ostrinia furnacalis [Liu 2011]
- 0.127 mM for 4-nitrophenyl N-acetyl-beta-D-galactosamine (pH 6.0, 37°C, wild-type isozyme Hex1); Paenibacillus sp. TS12 [Sumida 2009]

Enzyme: EC 3.2.1.52: beta-N-acetylhexosaminidase.

References:
[Mian 1979] Mian, N.; Herries, D.G.; Cowen, D.M.; Batte, E.A. The multiple forms and kinetic properties of the N-acetyl-beta-D-hexosaminidases from colonic tumours and mucosa of rats treated with 1,2-dimethylhydrazine (1979), Biochem. J., 177, 319-330.
[Bouquelet 1978] Bouquelet, S.; Spik, G. Properties of four molecular forms of N-acetyl-beta-D-hexosaminidase isolated from germinating seeds of fenugreek (Trigonella foenum graecum) (1978), Eur. J. Biochem., 84, 551-559.
[Bouquelet 1976] Bouquelet, S.; Spik, G. Characterization and localization of four forms of N-acetyl-beta-D-hexosaminidase from fenugreek (Trigonella foenum graecum) germinated seeds (1976), FEBS Lett., 63, 95-101.
[Mark 1998] Mark, B.L.; Wasney, G.A.; Salo, T.J.S.; Khan, A.M.; Cao, Z.; Robbins, P.W.; James, M.N.G.; Triggs-Raine, B.L. Structural and functional characterization of Streptomyces plicatus beta-N-acetylhexosaminidase by comparative molecular modeling and site-directed mutagenesis (1998), J. Biol. Chem., 273, 19618-19624.
[Keyhani 1996] Keyhani, N.O.; Roseman, S. The chitin catabolic cascade in the marine bacterium Vibrio furnissii: Molecular cloning, isolation, and characterization of a periplasmic beta-N-acetylhexosaminidase (1996), J. Biol. Chem., 271, 33425-33432.
[Geimba 1998] Geimba, M.P.; Riffel, A.; Brandelli, A. Purification and characterization of beta-N-acetylhexosaminidase from the phytopathogenic fungus Bipolaris sorokiniana (1998), J. Appl. Microbiol., 85, 708-714.
[Koga 1996] Koga, D.; Hoshika, H.; Matsushita, M.; Tanaka, A.; Ide, A.; Kono, M. Purification and characterization of beta-N-acetylhexosaminidase from the liver of a prawn, Penaeus japonicus (1996), Biosci. Biotechnol. Biochem., 60, 194-199.
[Koga 1987] Koga, D.; Shimazaki, C.; Yamamoto, K.; Inoue, K.; Kimura, S.; Ide, A. beta-N-Acetyl-D-glucosaminidases from integument of the silkworm, Bombyx mori: Comparative biochemistry with the pupal alimentary canal enzyme (1987), Agric. Biol. Chem., 51, 1679-1681.
[Koga 1986] Koga, D.; Nakashima, M.; Matsukara, T.; Kimura, S.; Ide, A. Purification and properties of beta-N-acetyl-D-glucosaminidase from alimentary canal of the silkworm, Bombyx mori (1986), Agric. Biol. Chem., 50, 2357-2368.
[Dimond 1974] Dimond, R.L.; Loomis, W.F. Vegetative isozyme of N-acetylglucosaminidase in Dictyostelium discoideum (1974), J. Biol. Chem., 249, 5628-5632.
[Verpoorte 1974] Verpoorte, J.A. Isolation and characterization of the major beta-N-acetyl-D-glucosaminidase from human plasma (1974), Biochemistry, 13, 793-799.
[Berkeley 1973] Berkeley, R.C.W.; Brewer, S.J.; Ortiz, J.M.; Gillespie, J.B. An exo-beta-N-acetylglucosaminidase from Bacillus subtilis B. Characterization (1973), Biochim. Biophys. Acta, 309, 157-168.
[Verpoorte 1972] Verpoorte, J.A. Purification of two beta-N-acetyl-D-glucosaminidases from beef spleen (1972), J. Biol. Chem., 247, 4787-4793.
[Lisboa De Marco 2004] Lisboa De Marco, J.; Valadares-Inglis, M.C.; Felix, C.R. Purification and characterization of an N-acetylglucosaminidase produced by a Trichoderma harzianum strain which controls Crinipellis perniciosa (2004), Appl. Microbiol. Biotechnol., 64, 70-75.
[Sharma 2003] Sharma, R.; Bukovac, S.; Callahan, J.; Mahuran, D. A single site in human beta-hexosaminidase A binds both 6-sulfate-groups on hexosamines and the sialic acid moiety of GM2 ganglioside (2003), Biochim. Biophys. Acta, 1637, 113-118.
[Taylor 2002] Taylor, G.; Jabaji-Hare, S.; Charest, P.M.; Khan, W. Purification and characterization of an extracellular exochitinase, beta-N-acetylhexosaminidase, from the fungal mycoparasite Stachybotrys elegans (2002), Can. J. Microbiol., 48, 311-319.
[Martinez 2000] Martinez, M.L.; Martelotto, L.; Cabada, M.O. Purification and biological characterization of N-acetyl-beta-D-glucosaminidase from Bufo arenarum spermatozoa (2000), Mol. Reprod. Dev., 57, 194-203.
[Sanon 2005] Sanon, A.; Tournaire-Arellano, C.; El Hage, S.Y.; Bories, C.; Caujolle, R.; Loiseau, P.M. N-acetyl-beta-D-hexosaminidase from Trichomonas vaginalis: substrate specificity and activity of inhibitors (2005), Biomed. Pharmacother., 59, 245-248.
[Nieder 2004] Nieder, V.; Kutzer, M.; Kren, V.; Gallego, R.G.; Kamerling, J.P.; Elling, L. Screening and characterization of beta-N-acetylhexosaminidases for the synthesis of nucleotide-activated disaccharides (2004), Enzyme Microb. Technol., 34, 407-414.
[Mayer 2006] Mayer, C.; Vocadlo, D.J.; Mah, M.; Rupitz, K.; Stoll, D.; Warren, R.A.; Withers, S.G. Characterization of a beta-N-acetylhexosaminidase and a beta-N-acetylglucosaminidase/beta-glucosidase from Cellulomonas fimi (2006), FEBS J., 273, 2929-2941.
[Tomiya 2006] Tomiya, N.; Narang, S.; Park, J.; Abdul-Rahman, B.; Choi, O.; Singh, S.; Hiratake, J.; Sakata, S.; Betenbaugh, M.J.; Palter, K.B.; Lee, Y.C. Purification, characterization, and cloning of a spodoptera frugiperda SF9 beta-N-acetylhexosaminidase that hydrolyzes terminal N-acetylglucosamine on N-glycan core (2006), J. Biol. Chem., 281, 19545-19560.
[Bruce 2006] Bruce, A.F.; Gounaris, K. Characterisation of a secreted N-acetyl-beta-hexosaminidase from Trichinella spiralis (2006), Mol. Biochem. Parasitol., 145, 84-93.
[Aunpad 2007] Aunpad, R.; Rice, D.W.; Sedelnikova, S.; Panbangred, W. Biochemical characterisation of two forms of halo- and thermo-tolerant chitinase C of Salinivibrio costicola expressed in Escherichia coli (2007), Ann. Microbiol., 57, 249-257.
[Tropak 2007a] Tropak, M.B.; Blanchard, J.E.; Withers, S.G.; Brown, E.D.; Mahuran, D. High-throughput screening for human lysosomal beta-N-acetyl hexosaminidase inhibitors acting as pharmacological chaperones (2007), Chem. Biol., 14, 153-164.
[Tropak 2007b] Tropak, M.B.; Mahuran, D. Lending a helping hand, screening chemical libraries for compounds that enhance beta-hexosaminidase A activity in GM2 gangliosidosis cells (2007), FEBS J., 274, 4951-4961.
[Manuel 2007] Manuel, S.G.; Ragunath, C.; Sait, H.B.; Izano, E.A.; Kaplan, J.B.; Ramasubbu, N. Role of active-site residues of dispersin B, a biofilm-releasing beta-hexosaminidase from a periodontal pathogen, in substrate hydrolysis (2007), FEBS J., 274, 5987-5999.
[Scaffidi 2007] Scaffidi, A.; Stubbs, K.A.; Dennis, R.J.; Taylor, E.J.; Davies, G.J.; Vocadlo, D.J.; Stick, R.V. A 1-acetamido derivative of 6-epi-valienamine: an inhibitor of a diverse group of beta-N-acetylglucosaminidases (2007), Org. Biomol. Chem., 5, 3013-3019.
[Amorelli 2008] Amorelli, B.; Yang, C.; Rempel, B.; Withers, S.G.; Knapp, S. N-Acetylhexosaminidase inhibitory properties of C-1 homologated GlcNAc- and GalNAc-thiazolines (2008), Bioorg. Med. Chem. Lett., 18, 2944-2947.
[Rountree 2009] Rountree, J.S.; Butters, T.D.; Wormald, M.R.; Boomkamp, S.D.; Dwek, R.A.; Asano, N.; Ikeda, K.; Evinson, E.L.; Nash, R.J.; Fleet, G.W. Design, synthesis, and biological evaluation of enantiomeric beta-N-acetylhexosaminidase inhibitors LABNAc and DABNAc as potential agents against Tay-Sachs and Sandhoff disease (2009), ChemMedChem, 4, 378-392.
[Macauley 2005] Macauley, M.S.; Whitworth, G.E.; Debowski, A.W.; Chin, D.; Vocadlo, D.J. O-GlcNAcase uses substrate-assisted catalysis: kinetic analysis and development of highly selective mechanism-inspired inhibitors (2005), J. Biol. Chem., 280, 25313-25322.
[Stubbs 2006] Stubbs, K.A.; Zhang, N.; Vocadlo, D.J. A divergent synthesis of 2-acyl derivatives of PUGNAc yields selective inhibitors of O-GlcNAcase (2006), Org. Biomol. Chem., 4, 839-845.
[Li 2009] Li, H.; Marcelo, F.; Bello, C.; Vogel, P.; Butters, T.D.; Rauter, A.P.; Zhang, Y.; Sollogoub, M.; Bleriot, Y. Design and synthesis of acetamido tri- and tetra-hydroxyazepanes: potent and selective beta-N-acetylhexosaminidase inhibitors (2009), Bioorg. Med. Chem., 17, 5598-5604.
[Ho 2010] Ho, C.W.; Popat, S.D.; Liu, T.W.; Tsai, K.C.; Ho, M.J.; Chen, W.H.; Yang, A.S.; Lin, C.H. Development of GlcNAc-inspired iminocyclitiols as potent and selective N-acetyl-beta-hexosaminidase inhibitors (2010), Chem. Biol., 5, 489-497.
[Xie 2009a] Xie, J.; Chen, C.; Yan, Y.; Zhang, J.; Lin, J.; Wang, Q.; Zhou, H.; Chen, Q. Inactivation kinetics of beta-N-acetyl-D-glucosaminidase from green crab (Scylla serrata) in dioxane solution (2009), J. Biomol. Struct. Dyn., 26, 509-515.
[Sumida 2009] Sumida, T.; Ishii, R.; Yanagisawa, T.; Yokoyama, S.; Ito, M. Molecular cloning and crystal structural analysis of a novel beta-N-acetylhexosaminidase from Paenibacillus sp. TS12 capable of degrading glycosphingolipids (2009), J. Mol. Biol., 392, 87-99.
[Yang 2011] Yang, Y.; Liu, T.; Yang, Y.; Wu, Q.; Yang, Q.; Yu, B. Synthesis, evaluation, and mechanism of N,N,N-trimethyl-D-glucosamine-(1-4)-chitooligosaccharides as selective inhibitors of glycosyl hydrolase family 20 beta-N-acetyl-D-hexosaminidases (2011), ChemBioChem, 12, 457-467.
[Ryslava 2011] Ryslava, H.; Kalendova, A.; Doubnerova, V.; Skocdopol, P.; Kumar, V.; Kukacka, Z.; Pompach, P.; Vanek, O.; Slamova, K.; Bojarova, P.; Kulik, N.; Ettrich, R.; Kren, V.; Bezouska, K. Enzymatic characterization and molecular modeling of an evolutionarily interesting fungal beta-N-acetylhexosaminidase (2011), FEBS J., 278, 2469-2484.
[Liu 2011] Liu, T.; Zhang, H.; Liu, F.; Wu, Q.; Shen, X.; Yang, Q. Structural determinants of an insect beta-N-Acetyl-D-hexosaminidase specialized as a chitinolytic enzyme (2011), J. Biol. Chem., 286, 4049-4058.
[Jiang 2011] Jiang, Y.L.; Yu, W.L.; Zhang, J.W.; Frolet, C.; Di Guilmi, A.M.; Zhou, C.Z.; Vernet, T.; Chen, Y. Structural basis for the substrate specificity of a novel {beta}-N-acetyl-hexosaminidase StrH from Streptococcus pneumoniae R6 (2011), J. Biol. Chem., 286, 43004-43012.
[Ferrara 2014] Ferrara, M.C.; Cobucci-Ponzano, B.; Carpentieri, A.; Henrissat, B.; Rossi, M.; Amoresano, A.; Moracci, M. The identification and molecular characterization of the first archaeal bifunctional exo-beta-glucosidase/N-acetyl-beta-glucosaminidase demonstrate that family GH116 is made of three functionally distinct subfamilies (2014), Biochim. Biophys. Acta, 1840, 367-377.
[Bojarova 2019] Bojarova, P.; Kulik, N.; Slamova, K.; Hubalek, M.; Kotik, M.; Cvacka, J.; Pelantova, H.; Kren, V. Selective beta-N-acetylhexosaminidase from Aspergillus versicolor-a tool for producing bioactive carbohydrates (2019), Appl. Microbiol. Biotechnol., 103, 1737-1753 .
[Alteen 2016] Alteen, M.G.; Oehler, V.; Nemcovicova, I.; Wilson, I.B.; Vocadlo, D.J.; Gloster, T.M. Mechanism of human nucleocytoplasmic hexosaminidase D (2016), Biochemistry, 55, 2735-2747 .
[Yang 2018] Yang, H.; Liu, T.; Qi, H.; Huang, Z.; Hao, Z.; Ying, J.; Yang, Q.; Qian, X. Design and synthesis of thiazolylhydrazone derivatives as inhibitors of chitinolytic N-acetyl-beta-D-hexosaminidase (2018), Bioorg. Med. Chem., 26, 5420-5426 .
[Wang 2018] Wang, M.; Zhang, X.Y.; Guo, R.R.; Cai, Z.P.; Hu, X.C.; Chen, H.; Wei, S.; Voglmeir, J.; Liu, L. Cloning, purification and biochemical characterization of two beta-N-acetylhexosaminidases from the mucin-degrading gut bacterium Akkermansia muciniphila (2018), Carbohydr. Res., 457, 1-7 .
[Jamek 2018] Jamek, S.B.; Muschiol, J.; Holck, J.; Zeuner, B.; Busk, P.K.; Mikkelsen, J.D.; Meyer, A.S. Loop protein engineering for improved transglycosylation activity of a beta-N-acetylhexosaminidase (2018), ChemBioChem, 19, 1858-1865 .
[Sun 2018] Sun, Y.; Zhang, J.; Xiang, J. Molecular characterization and function of beta-N-acetylglucosaminidase from ridgetail white prawn Exopalaemon carinicauda (2018), Gene, 648, 12-20 .
[Zhang 2017] Zhang, Y.; Ji, J.; Zhao, X.; Jin, R.; Li, J.; Wan, H. Expression, purification and enzymatic properties of a beta-N-acetylhexosaminidase from brown planthopper, Nilaparvata lugens (2017), J. Asia Pac. Entomol., 20, 1340-1343 .
[Shen 2018] Shen, S.; Chen, W.; Dong, L.; Yang, Q.; Lu, H.; Zhang, J. Design and synthesis of naphthalimide group-bearing thioglycosides as novel beta-N-acetylhexosaminidases inhibitors (2018), J. Enzyme Inhib. Med. Chem., 33, 445-452 .
[Tropak 2015] Tropak, M.B.; Zhang, J.; Yonekawa, S.; Rigat, B.A.; Aulakh, V.S.; Smith, M.R.; Hwang, H.J.; Ciufolini, M.A.; Mahuran, D.J. Pyrimethamine derivatives insight into binding mechanism and improved enhancement of mutant beta-N-acetylhexosaminidase activity (2015), J. Med. Chem., 58, 4483-4493 .